Pathway figure: IFN signaling during the clinical evolution of SARS
Paper: Interferon-Mediated Immunopathological Events Are Associated with Atypical Innate and Adaptive Immune Responses in Patients with Severe Acute Respiratory Syndrome . Mark J. Cameron, et al. J Virol. 2007 Aug;81(16):8692-8706. PMC1951379, F6
Text mining of the figure suggests these Homo sapiens genes: IFNR, JAK1, JAK2, TYK2, STAT1, STAT2, CP, CPP, TAP1, IFITM1, IFIT3

Caption: Model of IFN signaling during the clinical evolution of SARS. The IFN signaling canonical pathway from Ingenuity Pathway Analysis software was used to model the microarray ANOVA data (mean ratios) from precrisis SARS patients (n = 14), crisis-phase SARS patients (n = 13), and SARS patients at discharge (n = 6) compared to healthy controls (10 patients), as well as the mean change (n-fold; see scale) of the same groups from the IFN-α and IFN-γ cytokine analysis. Red indicates upregulated molecules, green indicates downregulated molecules, and hatched molecules were not represented on the microarray. (A) The precrisis phase of SARS is hallmarked by robust expression of IFN-α and IFN-γ and high transcriptional activation of ISGs. (B) Despite continued upregulation of ISGs in SARS patients during crisis, TAP1, a component of the TAP heterodimer responsible for cell surface expression of MHC class I molecules, is downregulated. (C) For SARS patients that recover, TAP1 is upregulated at discharge from hospital and ISG expression has returned to healthy control levels.
